Organism: Bos taurus
Assembly: Heterohexamer

Components:
CLTB (Clathrin light chain B, UniProt P04975), 3 copies
CLTC (Clathrin heavy chain 1, UniProt P49951), 3 copies

PDB structures: 3LVG, 6WCJ, 3LVH
Evidence: physical interaction evidence used in manual assertion (ECO:0000353); emdb:EMD-21611
References: PMID 20493816, PMID 15502812, PMID 34970544

Complex: Clathrin, endocytosis-mediating complex, CLTB variant
Complex Portal accession: CPX-26709
Also called: CLTB-CLTCL2 complex; CLTB-CLH17 complex

Building block of the polyhedral coat of coated pits and vesicles, forming a polymeric mechanical scaffold on the vesicle surface. Endocytosis-mediating complex; involved in the intracellular trafficking of a wide range of cargo, clathrin-coated vesicles are major carriers of lipids and proteins between intracellular membrane-bound compartments. Clathrin is also involved in various cellular and biological processes, such as chromosomal segregation during mitosis and organelle biogenesis. While clathrin's heavy chain is well-conserved, light-chain specificity is said to be both tissue and specific-specific, and there is some suggestion that lattices formed from mixtures of clathrin with CLTA (CPX-26707) and CLTB have different assembly properties and are more efficient in membrane deformation compared to lattices with only one type of neuronal light chain.

Properties: Clathrin’s light and heavy chains interact to form a "fidget-spinner like" triskelion composed of three highly extended subunits that radiate from a central hub. The N-terminus of the heavy chain is located in the terminal domain, while the C-terminus lies at the vertex. The heavy chain's terminal domain is a seven-blade beta-propeller, connected to a linker formed of alpha-helical zig-zag. The proximal segment is largely formed of the clathrin heavy-chain repeat (CHCR) larger repeating motif of about 145 amino acids or five alpha-helical zigzags. A clathrin “leg” is about 475 angstroms long and, with the exception of a globular element at the N-terminus of the heavy chain, it is uniform in thickness. The leg's characteristic curl consists of a proximal segment, a knee, a distal segment, an ankle, a linker, and a terminal domain. Triskelions assemble into a coat in which the legs interdigitate to create a lattice of open hexagonal and pentagonal faces in a range of designs. Clathrin assemblies include mini-coats with tetrahedral symmetry, hexagonal barrels with D6 symmetry, and footballs with icosahedral symmetry.

Gene Ontology: clathrin complex (GO:0071439); structural molecule activity (GO:0005198); intracellular protein transport (GO:0006886); clathrin-dependent endocytosis (GO:0072583)